galactokinase (GAL1, UniProt P04385)

Organism: Saccharomyces cerevisiae S288C
EC: 2.7.1.6

Reactions catalysed
Adenosine triphosphate + D-Galactose => Adenosine diphosphate + Hydrogen Ion + Galactose 1-phosphate